L-serine biosynthesis in Citrobacter koseri (strain ATCC BAA-895 / CDC 4225-83 / SGSC4696)

Class: Amino-acid biosynthesis

Sub-pathway: L-serine from 3-phospho-D-glycerate
Step 2 of 3: Phosphoserine aminotransferase, gene serC (CKO_02165), UniProt A8AIH6, EC 2.6.1.52
  O-phospho-L-serine + 2-oxoglutarate = 3-phosphooxypyruvate + L-glutamate [RHEA:14329]
  4-(phosphooxy)-L-threonine + 2-oxoglutarate = (R)-3-hydroxy-2-oxo-4-phosphooxybutanoate + L-glutamate [RHEA:16573]
  Cofactors: pyridoxal 5'-phosphate
  Location: Cytoplasm
  Evidence for the pathway: by sequence model
